HMGN3 (high mobility group nucleosomal binding domain 3)
Signalling relations curated in SPIKE. Organism: Homo sapiens.

- Interacts with: GRB2 [PMID 17474147]